Biomass synthesis in Lactococcus lactis
Subsystem of Koduru2022 - Lactococcus lactis subsp. cremoris MG1363 (BioModels MODEL2210190011), a genome-scale metabolic model of Lactococcus lactis. It holds 3 reactions.

reaction | equation | compartment | EC | gene rule | PMID
DNA synthesis LLA specific | 1.37 ATP + 0.32 dATP + 0.18 dCTP + 0.18 dGTP + 0.32 dTTP + 1.37 H2O → 0.01 DNA composition lactis specific + 1.37 ADP + 1.37 H + 1.37 Phosphate + Diphosphate | cytosol | - | - | -
protein synthesis LLA for lactis v1 | 0.087 L Alanyl tRNA Ala + 0.042 L Arginyl tRNA Arg + 0.047 L Asparaginyl tRNA Asn + 0.047 L Aspartyl tRNA Asp + 0.306 ATP + 0.049 L Cysteinyl tRNA Cys + 0.055 L Glutaminyl tRNA Gln + 0.055 L Glutamyl tRNA Glu + 0.059 Glycyl tRNA Gly + 2 GTP + 2.307 H2O + 0.018 L Histidyl tRNA His + 0.058 L Isoleucyl tRNA Ile + 0.088 L Leucyl tRNA Leu + 0.056 L Lysine tRNA Lys + 0.02 L Methionyl tRNA Met + 0.04 L Phenylalanyl tRNA Phe + 0.043 L Prolyl tRNA Pro + 0.059 L Seryl tRNA Ser + 0.066 L Threonyl tRNA Thr + 0.008 L Tryptophanyl tRNA Trp + 0.03 L Tyrosyl tRNA Tyr + 0.073 L Valyl tRNA Val → 0.001 Protein for biomass lactis specific v3 + 0.306 ADP + 2 GDP + 2.306 H + 2.306 Phosphate + 0.087 tRNA Ala + 0.042 tRNA Arg + 0.047 tRNA Asn + 0.047 tRNA Asp + 0.049 tRNA Cys + 0.055 tRNA Gln + 0.055 tRNA Glu + 0.059 tRNA Gly + 0.018 tRNA His + 0.058 tRNA Ile + 0.088 tRNA Leu + 0.056 tRNA Lys + 0.02 tRNA Met + 0.04 tRNA Phe + 0.043 tRNA Pro + 0.059 tRNA Ser + 0.066 tRNA Thr + 0.008 tRNA Trp + 0.03 tRNA Tyr + 0.073 tRNA Val | cytosol | - | - | -
RNA synthesis lactis specific | 0.66 ATP + 0.2 CTP + 0.32 GTP + 0.4 H2O + 0.22 UTP → 0.01 RNA biosynthesis lactis + 0.4 ADP + 0.4 H + 0.4 Phosphate + Diphosphate | cytosol | - | - | -